Pathway figure: Summary of transcriptional regulation of senescence in MSCs
Paper: Mesenchymal Stem Cell Derived Extracellular Vesicles in Aging. Jérémy Boulestreau, et al. Front Cell Dev Biol. 2020;8:107. PMC7047768, F1
Text mining of the figure suggests these Homo sapiens genes: MSC, CDK6, CDK4, CDK2, H2AX

Caption: Summary of transcriptional regulation of senescence in MSCs. In response to different stresses (oncogene, telomere attrition, oxydative stress, inflammation or mitochondrial dysfunction), DNA damage response (DDR) is induced in healthy MSCs leading to the activation of the two main signaling pathways p19ARF and p16INK4A. Activation of p19ARF results in p53 and p21 activation, which inhibits CDK2 and induces senescence. Activation of the p16INK4A-pRB pathway leads to cell cycle arrest and triggers senescence. Senescent MSCs are characterized by enlarged cells and nuclei, increased number of stress fibers, increased number of γH2AX foci and senescence-associated heterochromatin foci (SAHF), positive staining for SA-βGal and increased senescence markers and senescence-associated secretory phenotype (SASP).
